MNXR165092: reaction in the MetaNetX namespace

Reaction: (R)-3-Hydroxydecanoic acid (MNXM31566) + alpha-Kdo-(2->4)-alpha-Kdo-(2->6)-lipid A form D (P. putida) (MNXM819509) = alpha-Kdo-(2->4)-alpha-Kdo-(2->6)-lipid A form C (P. putida) (MNXM819508) + H2O (WATER)
Mass and charge balanced.

The same reaction in each source database:
- MetaCyc RXN-20794: alpha-Kdo-(2->4)-alpha-Kdo-(2->6)-lipid A form C (P. putida) + H2O => alpha-Kdo-(2->4)-alpha-Kdo-(2->6)-lipid A form D (P. putida) + (3R)-3-hydroxydecanoate + H+
